centrosome-associated zinc finger protein Cp190
KEGG ortholog K28001
Symbol: CP190

## Functional classification
- KEGG Orthology (KO) > Brite Hierarchies > Protein families: genetic information processing > Chromosome and associated proteins
- Chromosome and associated proteins > Eukaryotic type > Centrosome formation proteins > Gypsy chromatin insulator complex

## Genes in model organisms
- Drosophila melanogaster (fruit fly): Cp190

## Cross-references
- GO: 0031208 0043035

## References
- Whitfield WG et al. The 190 kDa centrosome-associated protein of Drosophila melanogaster contains four zinc finger motifs and binds to specific sites on polytene chromosomes. J Cell Sci 108 ( Pt 11):3377-87 (1995) PMID:8586650
